Organism: Homo sapiens

Complexes listed under this subunit:
- [this subunit] x2 [PDB; PDB:8wi2, PDB:8wi0, PDB:8wi5]

Subunit: ABCC5